Regulon: PsrA regulon
Organism: Phenylobacterium zucineum HLK1
Source: RegPrecise 3
Regulator type: Transcription factor
Regulation mode: repressor
Size: 7 genes in 6 operons
Method: comparative genomics reconstruction; positions are relative to the first gene's start codon
Biological process: Fatty acid degradation
Effector: Oleate
Regulator family: TetR
Regulator locus tag: PHZ_c0903
Regulog: PsrA - Caulobacterales

Regulated operons:
Operon fadA
  Site: GTTCCAACGCTTGTTTAAAA at -53 (score 5)
  fadA (PHZ_c0760): 3-ketoacyl-CoA thiolase (EC 2.3.1.16) @ Acetyl-CoA acetyltransferase (EC 2.3.1.9)
Operon fadB
  Site: CCTATAACACGCGTTTGAAT at -81 (score 4.6)
  fadB (PHZ_c3217): Enoyl-CoA hydratase (EC 4.2.1.17) / 3-hydroxyacyl-CoA dehydrogenase (EC 1.1.1.35) / 3-hydroxybutyryl-CoA epimerase (EC 5.1.2.3)
Operon PHZ_c3135
  Site: AGTCAAACAACTGTTTGGGA at -39 (score 5.4)
  PHZ_c3135: Oxidoreductase, short-chain dehydrogenase/reductase family
Operon PHZ_c0904-psrA
  Site: GTTCAAACGATTGTTCGCCT at -36 (score 5.3)
  PHZ_c0904: Bll6692 protein
  psrA (PHZ_c0903): Transcriptional regulator for fatty acid degradation PsrA, TetR family
Operon acdH
  Site: ATTCAAACAAGCGTTTGAAC at -32 (score 6)
  acdH (PHZ_c3174): Acyl-CoA dehydrogenase (EC 1.3.99.3)
Operon PHZ_c3105
  Site: TTTCAAACGGCCGTTAGACC at -116 (score 5.2)
  PHZ_c3105: alpha/beta hydrolase fold protein
